# GMP synthetase (GMP synthase [glutamine-hydrolyzing], guaA, UniProt P04079)

Organism: Escherichia coli K-12
Cofactors: Magnesium
EC: 6.3.5.2
Copies in the complex: 2

## Reactions catalysed
Xanthylic acid + Adenosine triphosphate + L-Glutamine + Water => Adenosine monophosphate + Pyrophosphate + L-Glutamic acid + 2 Hydrogen Ion + Guanosine monophosphate

## Function
Involved in GMP synthase (glutamine-hydrolyzing) activity. Catalyzes the synthesis of GMP from XMP.